Ortholog: serine/arginine-rich splicing factor 9
KEGG ortholog K21123
Symbol: SRSF9, SFRS9

[Pathways]
- Spliceosome (map03040)
- Herpes simplex virus 1 infection (map05168)

[Functional classification]
- KEGG Orthology (KO) > Brite Hierarchies > Protein families: genetic information processing > Spliceosome
- Spliceosome > Common components > Common spliceosomal components > SR proteins

[Genes in model organisms]
- Homo sapiens (human): SRSF9
- Mus musculus (house mouse): Srsf9
- Rattus norvegicus (rat): Srsf9
- Danio rerio (zebrafish): srsf9

[References]
- Screaton GR et al. Identification and characterization of three members of the human SR family of pre-mRNA splicing factors. EMBO J 14:4336-49 (1995) PMID:7556075
